Relations of Homo sapiens 4-coumaroyl-CoA(4-) in Recon X, through Pathway Commons
The pairs below are inferred automatically from reactions and complexes. Any citations are for those, not for the pair itself.

4-coumaroyl-CoA(4-) is produced from coenzyme A(4-) [PMID 11583838, 12232327]; trans-4-coumarate [PMID 11583838, 12232327].
4-coumaroyl-CoA(4-) is used to produce acetyl-CoA(4-) [PMID 11583838, 12232327].
4-coumaroyl-CoA(4-) reacts with coenzyme A(4-) [PMID 11583838, 12232327].